helicenes
Homo sapiens, Comparative Toxicogenomics Database, MeSH C031660

Helicenes results in increased expression of mRNA:
- CYP1A1 (PMID 30822459)
